Left side:
- (2S,3R)-3-methyl-L-phenylalanine [(2S,3R)-β-methylphenylalanine zwitterion]: CHEBI:232288; formula C10H13NO2, charge 0; SMILES C[C@H](c1ccccc1)[C@H]([NH3+])C(=O)[O-]
- holo-[peptidyl-carrier protein]: GENERIC:11480; reactive part O-(pantetheine-4'-phosphoryl)-L-serine residue (CHEBI:64479)
- ATP [ATP(4−)]: CHEBI:30616; formula C10H12N5O13P3, charge -4; SMILES Nc1ncnc2c1ncn2[C@@H]1O[C@H](COP(=O)([O-])OP(=O)([O-])OP(=O)([O-])[O-])[C@@H](O)[C@H]1O
Right side:
- (3R)-3-methyl-L-phenylalanyl-[peptidyl carrier-protein]: GENERIC:19870; reactive part O-[S-(3R)-3-methyl-L-phenylalanylpantetheine-4'-phosphoryl]serine residue (CHEBI:232289)
- AMP [adenosine 5'-monophosphate(2−)]: CHEBI:456215; formula C10H12N5O7P, charge -2; SMILES Nc1ncnc2c1ncn2[C@@H]1O[C@H](COP(=O)([O-])[O-])[C@@H](O)[C@H]1O
- diphosphate [diphosphate(3−)]: CHEBI:33019; formula HO7P2, charge -3; SMILES O=P([O-])([O-])OP(=O)([O-])O
Reaction SMILES (left to right): C[C@H](C1=CC=CC=C1)[C@H]([NH3+])C(=O)[O-].*N[C@@H](COP(=O)([O-])OCC(C)(C)[C@@H](O)C(=O)NCCC(=O)NCCS)C(*)=O.NC1=NC=NC2=C1N=CN2[C@@H]1O[C@H](COP(=O)([O-])OP(=O)([O-])OP(=O)([O-])[O-])[C@@H](O)[C@H]1O>>*N[C@@H](COP(=O)([O-])OCC(C)(C)[C@@H](O)C(=O)NCCC(=O)NCCSC(=O)[C@@H]([NH3+])[C@H](C)C1=CC=CC=C1)C(*)=O.NC1=NC=NC2=C1N=CN2[C@@H]1O[C@H](COP(=O)([O-])[O-])[C@@H](O)[C@H]1O.O=P([O-])([O-])OP(=O)([O-])O
Status: approved, chemically balanced.

Enzymes curated in Swiss-Prot (1 proteins, 1 organisms):
- Streptomyces sp: sbzB, (2S,3R)-3-methyl-L-phenylalanine:[peptidyl carrier-protein] ligase (P0DY32; physiological direction left-to-right; experimental; PMID:30643149)

Literature: PMID:30643149

These participants make up RHEA:82303: (2S,3R)-3-methyl-L-phenylalanine + holo-[peptidyl-carrier protein] + ATP = (3R)-3-methyl-L-phenylalanyl-[peptidyl carrier-protein] + AMP + diphosphate
Cross-references: MetaCyc RXN-24600
